EC 2.7.7.39: glycerol-3-phosphate cytidylyltransferase (BRENDA)
Reaction: CTP + sn-glycerol 3-phosphate = diphosphate + CDP-glycerol
Class: Transferases > Transferring phosphorus-containing groups > Nucleotidyltransferases
Synonyms: CDP-glycerol pyrophosphorylase, CDPglycerol pyrophosphorylase, CTP:glycerol 3-phosphate cytidylyltransferase, CTP:glycerol-3-phosphate cytidylyltransferase, cytidine diphosphate glycerol pyrophosphorylase, cytidine diphosphoglycerol pyrophosphorylase, cytidylyltransferase, glycerol 3-phosphate, GCT, Gro-PCT, TarD, TarDSa
BRENDA pathways: teichoic acid biosynthesis
KEGG pathways: Glycerophospholipid metabolism
MetaCyc pathways: lipid A-core biosynthesis (P. gingivalis); poly(3-O-beta-D-glucopyranosyl-N-acetylgalactosamine 1-phosphate) wall teichoic acid biosynthesis; poly(glycerol phosphate) wall teichoic acid biosynthesis; poly(ribitol phosphate) wall teichoic acid biosynthesis I (B. subtilis); poly(ribitol phosphate) wall teichoic acid biosynthesis II (S. aureus)

Protein:
- Bacillus subtilis, Chlorella vulgaris, Escherichia coli, Lactiplantibacillus plantarum, Propionibacterium freudenreichii subsp. shermanii, Saccharomyces cerevisiae, Staphylococcus aureus [Shaw 1962, Badurina 2003, Park 1997, Sanker 2001, Yim 2001, Fong 2006]
- ATCC 9945; Bacillus licheniformis [Hussey 1978, Anderson 1973]
- BR151, gene expressed in Escherichia coli; Bacillus subtilis [Park 1993]
- W23; Bacillus subtilis, Bacillus subtilis W23 [Cheah 1981]
- conditional lethal mutant 168; Bacillus subtilis [Pooley 1991]
- gct (Q836D9); Enterococcus faecalis [Brault 2016]
- tagD (P27623); Bacillus subtilis [Pattridge 2003]
- tagD1 (O66572), tagD2 (O67380); Aquifex aeolicus [Rodrigues 2016]

Reaction and mechanism:
- CTP + sn-glycerol 3-phosphate = diphosphate + CDP-glycerol (mechanism); Staphylococcus aureus, Bacillus subtilis [Badurina 2003, Sanker 2001]
- CTP + sn-glycerol 3-phosphate = diphosphate + CDP-glycerol (rapid equilibrium random order mechanism); Bacillus subtilis [Park 1993]

Natural substrates and products:
- CTP + sn-glycerol 3-phosphate -> diphosphate + CDP-glycerol; Enterococcus faecalis [Brault 2016]
- CTP + sn-glycerol 3-phosphate -> diphosphate + CDP-glycerol (the enzyme from gene AQ185 is absolutely specific for sn-glycerol 3-phosphate); Aquifex aeolicus [Rodrigues 2016]
- CTP + sn-glycerol 3-phosphate -> diphosphate + CDPglycerol; Saccharomyces cerevisiae, Bacillus subtilis [Badurina 2003, Park 1997, Pattridge 2003, Sanker 2001]
- CTP + sn-glycerol 3-phosphate -> diphosphate + CDPglycerol (CDPglycerol may function in: synthesis of lipids); Staphylococcus aureus, Bacillus subtilis, Escherichia coli, Saccharomyces cerevisiae, Propionibacterium freudenreichii subsp. shermanii, Chlorella vulgaris [Shaw 1962]
- CTP + sn-glycerol 3-phosphate -> diphosphate + CDPglycerol (enzyme is inactivated under phosphate-limited conditions); Bacillus licheniformis [Hussey 1978]
- CTP + sn-glycerol 3-phosphate -> diphosphate + CDPglycerol (enzyme is possibly a control point in synthesis of the cell wall in Bacillus licheniformis); Bacillus licheniformis [Anderson 1973]
- CTP + sn-glycerol 3-phosphate -> diphosphate + CDPglycerol (enzyme of teichoic acid synthesis); Bacillus subtilis [Park 1993, Pooley 1991]
- CTP + sn-glycerol 3-phosphate -> diphosphate + CDPglycerol (repression of synthesis occurs at the onset of phosphate starvation and is accompanied by inhibition or inactivation of CDPglycerol pyrophosphorylase); Bacillus subtilis, Bacillus subtilis W23 [Cheah 1981]
- CTP + sn-glycerol 3-phosphate <=> diphosphate + CDPglycerol; Staphylococcus aureus [Badurina 2003]
- CTP + sn-glycerol 3-phosphate <=> diphosphate + CDPglycerol (CDPglycerol may function in: synthesis of lipids); Lactiplantibacillus plantarum, Staphylococcus aureus [Shaw 1962]

Substrates and products:
- no substrate: ATP; Lactiplantibacillus plantarum, Staphylococcus aureus, Bacillus subtilis, Escherichia coli, Saccharomyces cerevisiae, Propionibacterium freudenreichii subsp. shermanii, Chlorella vulgaris [Shaw 1962]
- no substrate: GTP; Bacillus subtilis [Park 1993]
- no substrate: ITP; Lactiplantibacillus plantarum, Staphylococcus aureus, Bacillus subtilis, Escherichia coli, Saccharomyces cerevisiae, Propionibacterium freudenreichii subsp. shermanii, Chlorella vulgaris [Shaw 1962]
- no substrate: UTP; Lactiplantibacillus plantarum, Staphylococcus aureus, Bacillus subtilis, Escherichia coli, Saccharomyces cerevisiae, Propionibacterium freudenreichii subsp. shermanii, Chlorella vulgaris [Shaw 1962]
- no substrate: cytidine diphosphate ribitol; Lactiplantibacillus plantarum, Staphylococcus aureus, Bacillus subtilis, Escherichia coli, Saccharomyces cerevisiae, Propionibacterium freudenreichii subsp. shermanii, Chlorella vulgaris [Shaw 1962]
- no substrate: phosphocholine; Lactiplantibacillus plantarum, Staphylococcus aureus, Bacillus subtilis, Escherichia coli, Saccharomyces cerevisiae, Propionibacterium freudenreichii subsp. shermanii, Chlorella vulgaris [Shaw 1962]
- no substrate: phosphoethanolamine; Lactiplantibacillus plantarum, Staphylococcus aureus, Bacillus subtilis, Escherichia coli, Saccharomyces cerevisiae, Propionibacterium freudenreichii subsp. shermanii, Chlorella vulgaris [Shaw 1962]
- no substrate: ribitol phosphate; Lactiplantibacillus plantarum, Staphylococcus aureus, Bacillus subtilis, Escherichia coli, Saccharomyces cerevisiae, Propionibacterium freudenreichii subsp. shermanii, Chlorella vulgaris [Shaw 1962]
- using an assay method for determination of the catalytic activity measuring the production of radiolabeled CDP-glycerol from 14C-labeled sn-glycerol 3-phosphate, and separation of non-radioactive CDP-glycerol from CTP by C18 reverse phase HPLC with a mobile phase of 0.1 M ammonium bicarbonate (98%) and acetonitrile (2%) at pH 7.4; Enterococcus faecalis [Brault 2016]
- CTP + sn-glycerol 3-phosphate -> diphosphate + CDP-glycerol (the enzyme from gene AQ1368 has a 2:1 preference for sn-glycerol 3-phosphate over sn-glycerol 1-phosphate); Aquifex aeolicus [Rodrigues 2016]
- CTP + sn-glycerol 3-phosphate -> diphosphate + CDPglycerol; Staphylococcus aureus, Bacillus subtilis, Escherichia coli, Saccharomyces cerevisiae, Propionibacterium freudenreichii subsp. shermanii, Chlorella vulgaris, Bacillus subtilis W23, Bacillus licheniformis [Shaw 1962, Cheah 1981, Park 1993, Pooley 1991, Hussey 1978, Anderson 1973]
- CTP + sn-glycerol 3-phosphate <=> diphosphate + CDPglycerol; Lactiplantibacillus plantarum, Staphylococcus aureus [Shaw 1962]
- dCTP + glycerol 3-phosphate -> diphosphate + dCDPglycerol (about 95% of the activity with CTP); Bacillus subtilis [Park 1993]

Metals and ions:
- Co2+; Bacillus subtilis [Shaw 1962]
- Co2+ (Mg2+, Mn2+ or Co2+ required); Lactiplantibacillus plantarum [Shaw 1962]
- Co2+ (divalent cation: Co2+, Mg2+, Mn2+ or Fe2+ required); Bacillus subtilis [Park 1993]
- Fe2+ (divalent cation: Co2+, Mg2+, Mn2+ or Fe2+ required); Bacillus subtilis [Park 1993]
- Mg2+; Bacillus subtilis [Shaw 1962]
- Mg2+ (10 mM used in assay conditions); Aquifex aeolicus [Rodrigues 2016]
- Mg2+ (Mg2+, Mn2+ or Co2+ required); Lactiplantibacillus plantarum [Shaw 1962]
- Mg2+ (divalent cation: Co2+, Mg2+, Mn2+ or Fe2+ required); Bacillus subtilis [Park 1993]
- Mn2+; Bacillus subtilis [Shaw 1962]
- Mn2+ (Mg2+, Mn2+ or Co2+ required); Lactiplantibacillus plantarum [Shaw 1962]
- Mn2+ (divalent cation: Co2+, Mg2+, Mn2+ or Fe2+ required); Bacillus subtilis [Park 1993]

Activators (+):
- UDP-N-acetylglucosamine (stimulates, up to 5 mM); Bacillus licheniformis [Anderson 1973]
- UDP-N-acetylmuramoyl-L-alanyl-D-glutamyl-meso-diaminopimelyl-D-alanyl-D-alanine (slight stimulation below 2.5 mM, inhibition above); Bacillus licheniformis [Anderson 1973]

Inhibitors (-):
- Cd2+; Bacillus subtilis [Park 1993]
- CDPglycerol; Bacillus subtilis [Park 1993]
- CDPglycerol (mixed inhibition with CTP and glycerol 3-phosphate as substrates); Staphylococcus aureus [Badurina 2003]
- Cu2+; Bacillus subtilis [Park 1993]
- diphosphate; Bacillus subtilis [Park 1993]
- diphosphate (mixed inhibition with CTP as substrate); Staphylococcus aureus [Badurina 2003]
- Hg2+; Bacillus subtilis [Park 1993]
- Sn2+; Bacillus subtilis [Park 1993]
- Zn2+; Bacillus subtilis [Park 1993]

KM:
- 0.0014 mM for glycerol 3-phosphate (pH 8); Staphylococcus aureus [Badurina 2003]
- 0.036 mM for CTP (pH 8); Staphylococcus aureus [Badurina 2003]
- 0.45 mM for glycerol 3-phosphate (D66E mutant); Bacillus subtilis [Park 1997]
- 0.5 mM for CTP (H84A mutant); Bacillus subtilis [Park 1997]
- 0.53 mM for glycerol 3-phosphate (H84A mutant); Bacillus subtilis [Park 1997]
- 0.63 mM for CTP (D66E mutant and D94E mutant); Bacillus subtilis [Park 1997]
- 0.72 mM for CTP (R55A mutant); Bacillus subtilis [Park 1997]
- 0.73 mM for CTP (D11E mutant); Bacillus subtilis [Park 1997]
- 0.79 mM for glycerol 3-phosphate (R63A mutant); Bacillus subtilis [Park 1997]
- 0.85 mM for glycerol 3-phosphate (E39A mutant, D11E mutant and D38E mutant); Bacillus subtilis [Park 1997]
- 0.89 mM for glycerol 3-phosphate (S118A mutant); Bacillus subtilis [Park 1997]
- 1 mM for CTP (D38E mutant); Bacillus subtilis [Park 1997]
- 1.01 mM for glycerol 3-phosphate (D94E mutant); Bacillus subtilis [Park 1997]
- 1.02 mM for CTP (D11A mutant and R113A mutant); Bacillus subtilis [Park 1997]
- 1.03 mM for CTP (H14A mutant); Bacillus subtilis [Park 1997]
- 1.06 mM for glycerol 3-phosphate (K25A mutant); Bacillus subtilis [Park 1997]
- 1.07 mM for CTP (R63A mutant); Bacillus subtilis [Park 1997]
- 1.09 mM for glycerol 3-phosphate (wild-type); Bacillus subtilis [Park 1997]
- 1.14 mM for CTP (S118A mutant); Bacillus subtilis [Park 1997]
- 1.19 mM for glycerol 3-phosphate (C106A mutant); Bacillus subtilis [Park 1997]
- 1.25 mM for CTP (E39A mutant); Bacillus subtilis [Park 1997]
- 1.26 mM for glycerol 3-phosphate (H14A mutant); Bacillus subtilis [Park 1997]
- 1.27 mM for CTP (H17A mutant); Bacillus subtilis [Park 1997]
- 1.3 mM for glycerol 3-phosphate (T114A mutant); Bacillus subtilis [Park 1997]
- 1.33 mM for CTP (C106A mutant); Bacillus subtilis [Park 1997]
- 1.37 mM for glycerol 3-phosphate (K22A mutant); Bacillus subtilis [Park 1997]
- 1.39 mM for CTP (wild-type); Bacillus subtilis [Park 1997]
- 1.4 mM for CTP (R113K mutant); Bacillus subtilis [Park 1997]
- 1.44 mM for CTP (K25A mutant); Bacillus subtilis [Park 1997]
- 1.46 mM for glycerol 3-phosphate (K103A mutant); Bacillus subtilis [Park 1997]
- 1.56 mM for glycerol 3-phosphate (T119A mutant); Bacillus subtilis [Park 1997]
- 1.62 mM for CTP (T114A mutant); Bacillus subtilis [Park 1997]
- 1.64 mM for CTP (T119A mutant); Bacillus subtilis [Park 1997]
- 1.72 mM for glycerol 3-phosphate (D87A mutant and R55A mutant); Bacillus subtilis [Park 1997]
- 1.74 mM for CTP (K103A mutant); Bacillus subtilis [Park 1997]
- 1.76 mM for glycerol 3-phosphate (D11A mutant); Bacillus subtilis [Park 1997]
- 1.78 mM for glycerol 3-phosphate (K19A mutant); Bacillus subtilis [Park 1997]
- 1.8 mM for CTP (K22A mutant); Bacillus subtilis [Park 1997]
- 1.85 mM for glycerol 3-phosphate (D92A mutant); Bacillus subtilis [Park 1997]
- 11.4 mM for glycerol 3-phosphate (R55K mutant); Bacillus subtilis [Park 1997]
- 14.2 mM for glycerol 3-phosphate (W74A mutant); Bacillus subtilis [Park 1997]
- 141 mM for glycerol 3-phosphate (D94A mutant); Bacillus subtilis [Park 1997]
- 2 mM for glycerol 3-phosphate (E67A mutant); Bacillus subtilis [Park 1997]
- 2.02 mM for CTP (D66A mutant); Bacillus subtilis [Park 1997]
- 2.19 mM for CTP (K19A mutant); Bacillus subtilis [Park 1997]
- 2.22 mM for glycerol 3-phosphate (H17A mutant); Bacillus subtilis [Park 1997]
- 2.25 mM for CTP (D92A mutant); Bacillus subtilis [Park 1997]
- 2.3 mM for CTP (D87A mutant); Bacillus subtilis [Park 1997]
- 2.6 mM for glycerol 3-phosphate (R113A mutant); Bacillus subtilis [Park 1997]
- 2.63 mM for CTP (E67A mutant); Bacillus subtilis [Park 1997]
- 3.23 mM for glycerol 3-phosphate (pH 8, 37°C); Bacillus subtilis [Park 1993]
- 3.85 mM for CTP (pH 8, 37°C); Bacillus subtilis [Park 1993]
- 3.93 mM for glycerol 3-phosphate (R113K mutant); Bacillus subtilis [Park 1997]
- 4.34 mM for glycerol 3-phosphate (E115A mutant); Bacillus subtilis [Park 1997]
- 4.57 mM for CTP (R55K mutant); Bacillus subtilis [Park 1997]
- 4.85 mM for glycerol 3-phosphate (D66A mutant); Bacillus subtilis [Park 1997]
- 6.04 mM for CTP (E115A mutant); Bacillus subtilis [Park 1997]
- 60 mM for CDPglycerol (pH 8, reverse reaction); Staphylococcus aureus [Badurina 2003]
- 7.94 mM for CTP (W74A mutant); Bacillus subtilis [Park 1997]
- 8.12 mM for glycerol 3-phosphate (D38A mutant); Bacillus subtilis [Park 1997]
- 8.88 mM for CTP (D38A mutant); Bacillus subtilis [Park 1997]
- 9.7 mM for diphosphate (pH 8, reverse reaction); Staphylococcus aureus [Badurina 2003]
- 93.5 mM for CTP (D94A mutant); Bacillus subtilis [Park 1997]

kcat:
- 0.001 s-1 for CTP (H14A mutant); Bacillus subtilis [Park 1997]
- 0.007 s-1 for CTP (H17A mutant and H84A mutant); Bacillus subtilis [Park 1997]
- 0.01 s-1 for CTP (D66A mutant); Bacillus subtilis [Park 1997]
- 0.01 s-1 for CTP (R113K mutant); Bacillus subtilis [Park 1997]
- 0.02 s-1 for CTP (D11E mutant and D94E mutant); Bacillus subtilis [Park 1997]
- 0.03 s-1 for CTP (D11A mutant); Bacillus subtilis [Park 1997]
- 0.05 s-1 for CTP (R55A mutant); Bacillus subtilis [Park 1997]
- 0.333 s-1 for CTP (R113A mutant); Bacillus subtilis [Park 1997]
- 1 s-1 for CDPglycerol (pH 8, reverse reaction); Staphylococcus aureus [Badurina 2003]
- 1.23 s-1 for CTP (S118A mutant); Bacillus subtilis [Park 1997]
- 1.45 s-1 for CTP (T119A mutant); Bacillus subtilis [Park 1997]
- 1.55 s-1 for CTP (D38A mutant); Bacillus subtilis [Park 1997]
- 1.63 s-1 for CTP (T114A mutant); Bacillus subtilis [Park 1997]
- 12.3 s-1 for CTP (E39A mutant); Bacillus subtilis [Park 1997]
- 13.7 s-1 for CTP (E67A mutant); Bacillus subtilis [Park 1997]
- 13.9 s-1 for CTP (C106A mutant); Bacillus subtilis [Park 1997]
- 18.1 s-1 for CTP (K25A mutant); Bacillus subtilis [Park 1997]
- 18.8 s-1 for CTP (wild-type); Bacillus subtilis [Park 1997]
- 2.6 s-1 for CTP (pH 8, forward reaction); Staphylococcus aureus [Badurina 2003]
- 2.7 s-1 for CTP (R63A mutant); Bacillus subtilis [Park 1997]
- 21.6 s-1 for CTP (E115A mutant); Bacillus subtilis [Park 1997]
- 22.3 s-1 for CTP (K103A mutant); Bacillus subtilis [Park 1997]
- 23.6 s-1 for CTP (K22A mutant); Bacillus subtilis [Park 1997]
- 23.8 s-1 for CTP (D87A mutant); Bacillus subtilis [Park 1997]
- 24.1 s-1 for CTP (D38E mutant); Bacillus subtilis [Park 1997]
- 24.9 s-1 for CTP (K19A mutant); Bacillus subtilis [Park 1997]
- 26.2 s-1 for CTP (D92A mutant); Bacillus subtilis [Park 1997]
- 3.05 s-1 for CTP (D66E mutant); Bacillus subtilis [Park 1997]
- 3.42 s-1 for CTP (D94A mutant); Bacillus subtilis [Park 1997]
- 4.32 s-1 for CTP (R55K mutant); Bacillus subtilis [Park 1997]
- 9.37 s-1 for CTP (W74A mutant); Bacillus subtilis [Park 1997]

Specific activity:
- 85.7 µmol/min/mg; Bacillus subtilis [Park 1993]

Function:
- evolution (the enzyme is a member of the cytidylyltransferase family of enzymes that utilize cytidine 5'-triphosphate (CTP) to synthesize molecules that are typically precursors to membrane phospholipids); Enterococcus faecalis [Brault 2016]
- metabolism (the enzyme catalyzes conversion of phosphocholine and CTP to cytidine diphosphocholine (CDP-choline), a step critical for synthesis of the membrane phospholipid phosphatidylcholine); Enterococcus faecalis [Brault 2016]

Localisation:
- cytoplasm; Bacillus subtilis [Pooley 1991]
- soluble; Bacillus licheniformis [Anderson 1973]

Source tissue:
- cell culture; Bacillus subtilis [Cheah 1981]

Variants:
- C106A (mutant with kinetic constants similar to wild-type enzyme); Bacillus subtilis [Park 1997]
- D11A (mutant with low kcat value); Bacillus subtilis [Park 1997]
- D11E (mutant with low kcat value); Bacillus subtilis [Park 1997]
- D38A (mutant with high Km value); Bacillus subtilis [Park 1997]
- D38E (kcat similar to wild-type enzyme); Bacillus subtilis [Park 1997]
- D66A (mutant with low kcat value, defective in overall structure); Bacillus subtilis [Park 1997]
- D66E (mutant with low kcat value); Bacillus subtilis [Park 1997]
- D87A (mutant with kinetic constants similar to wild-type enzyme); Bacillus subtilis [Park 1997]
- D92A (mutant with kinetic constants similar to wild-type enzyme); Bacillus subtilis [Park 1997]
- D94A (initial binding constant is similar to wild-type enzyme); Bacillus subtilis [Sanker 2001]
- D94A (mutant with high Km value); Bacillus subtilis [Park 1997]
- D94A/H14A (binding constants for CTP and glycerol 3-phosphate are similar to wild-type enzyme); Bacillus subtilis [Sanker 2001]
- D94E mutant (mutant with low kcat value); Bacillus subtilis [Park 1997]
- E115A (mutant with kinetic constants similar to wild-type enzyme); Bacillus subtilis [Park 1997]
- E39A (mutant with kinetic constants similar to wild-type enzyme); Bacillus subtilis [Park 1997]
- E67A (mutant with kinetic constants similar to wild-type enzyme); Bacillus subtilis [Park 1997]
- H14A (Kd value for binding of a single substrate is similar to those for the wild-type enzyme); Bacillus subtilis [Sanker 2001]
- H14A (mutant with low kcat value, dramatic loss of activity); Bacillus subtilis [Park 1997]
- H17A (initial binding constant is similar to wild-type enzyme); Bacillus subtilis [Sanker 2001]
- H17A (mutant with low kcat value, dramatic loss of activity); Bacillus subtilis [Park 1997]
- H84A (mutant with low kcat value); Bacillus subtilis [Park 1997]
- K103A (mutant with kinetic constants similar to wild-type enzyme); Bacillus subtilis [Park 1997]
- K19A (mutant with kinetic constants similar to wild-type enzyme); Bacillus subtilis [Park 1997]
- K22A (mutant with kinetic constants similar to wild-type enzyme); Bacillus subtilis [Park 1997]
- K25A (mutant with kinetic constants similar to wild-type enzyme); Bacillus subtilis [Park 1997]
- K44A (less active than wild-type enzyme); Bacillus subtilis [Pattridge 2003]
- K46A (less active than wild-type enzyme); Bacillus subtilis [Pattridge 2003]
- R113A (mutant with low kcat value); Bacillus subtilis [Park 1997]
- R113K (mutant with low kcat value); Bacillus subtilis [Park 1997]
- R55A (mutant with low kcat value); Bacillus subtilis [Park 1997]
- R55K (mutant with low kcat value); Bacillus subtilis [Park 1997]
- R63A (mutant with low kcat value); Bacillus subtilis [Park 1997]
- S118A (mutant with low kcat value t); Bacillus subtilis [Park 1997]
- T114A (mutant with low kcat value); Bacillus subtilis [Park 1997]
- T119A (mutant with low kcat value); Bacillus subtilis [Park 1997]
- W74A (mutant with high Km value); Bacillus subtilis [Park 1997]

Subunits:
- dimer; Bacillus subtilis [Pooley 1991, Pattridge 2003]
- dimer (2 * 14800, gene expression in Escherichia coli, SDS-PAGE); Bacillus subtilis [Park 1993]
- dimer (2 * 15271, calculated from the nucleotide sequence); Bacillus subtilis [Park 1993]

Molecular weight:
- 14800 Da (2 * 14800, gene expression in Escherichia coli, SDS-PAGE); Bacillus subtilis [Park 1993]
- 15271 Da (2 * 15271, calculated from the nucleotide sequence); Bacillus subtilis [Park 1993]
- 30500 Da (conditional lethal mutant 168, gel filtration); Bacillus subtilis [Pooley 1991]
- 30900 Da (gene expression in E. coli, gel filtration); Bacillus subtilis [Park 1993]

pH optimum:
- 6.9-9.5; Bacillus subtilis [Park 1993]
- 7 (Tis-maleate buffer); Lactiplantibacillus plantarum [Shaw 1962]
- 7 (assay at); Enterococcus faecalis [Brault 2016]
- 8; Staphylococcus aureus [Shaw 1962]
- 8 (Tris-HCl buffer); Lactiplantibacillus plantarum [Shaw 1962]
- 8 (assay at); Staphylococcus aureus [Badurina 2003]

Temperature optimum:
- 37 °C (assay at); Bacillus subtilis, Enterococcus faecalis [Park 1993, Brault 2016]
- 50 °C; Bacillus subtilis [Park 1993]

pH stability:
- 10 (37°C, 4 h, about 10% loss of activity); Bacillus subtilis [Park 1993]
- 6.5 (37°C, 4 h, about 30% loss of activity); Bacillus subtilis [Park 1993]
- 7.5-9.5 (37°C, 4 h, stable); Bacillus subtilis [Park 1993]

Thermal stability:
- thermostability of enzyme gro-PCT in extract of strains bearing mutations in tagA, tagB and tagF genes; Bacillus subtilis [Pooley 1991]
- 40 °C (not stable for longer than 30 min); Bacillus subtilis [Park 1993]

Storage:
- -20°C, about 20% loss of activity after 1 month; Bacillus subtilis [Park 1993]
- -80°C, pure enzyme stable for at least 7 months; Bacillus subtilis [Park 1993]

Crystal structure:
- complexed with CDPglycerol; Bacillus subtilis [Pattridge 2003]
- determination of the crystal structure of TarDSa in the apo state to 3 A resolution; Staphylococcus aureus [Fong 2006]
- hanging drop vapor diffusion method; Staphylococcus aureus [Yim 2001]

Cloning:
- expressed in Escherichia coli BL21(DE3) and Rosetta(DE3) cells; Aquifex aeolicus [Rodrigues 2016]
- gene expressed in Escherichia coli; Bacillus subtilis [Park 1993]

Purification:
- gene expression in E. coli; Bacillus subtilis [Park 1993]
- homogeneity; Staphylococcus aureus [Yim 2001]

Names used:
- AQ1368; Aquifex aeolicus [Rodrigues 2016]
- AQ185; Aquifex aeolicus [Rodrigues 2016]
- CTP:glycerol-3-phosphate cytidylyltransferase; Staphylococcus aureus [Fong 2006]
- cytidylyltransferase; Enterococcus faecalis [Brault 2016]
- GCT; Enterococcus faecalis, Aquifex aeolicus [Brault 2016, Rodrigues 2016]
- glycerol 3-phosphate cytidylyltransferase; Enterococcus faecalis [Brault 2016]
- glycerol phosphate cytidylyltransferase; Aquifex aeolicus [Rodrigues 2016]
- TarDSa; Staphylococcus aureus [Fong 2006]

References:
[Shaw 1962] Shaw, D.R.D. Phosphorolysis and enzymic synthesis of cytidine diphosphate glycerol and cytidine diphosphate ribitol (1962), Biochem. J., 82, 297-312.
[Cheah 1981] Cheah, S.C.; Hussey, H.; Baddiley, J. Control of synthesis of wall teichoic acid in phosphate-starved cultures of Bacillus subtilis W23 (1981), Eur. J. Biochem., 118, 497-500.
[Park 1993] Park, Y.S.; Sweitzer, T.D.; Dixon, J.E.; Kent, C. Expression, purification, and characterization of CTP:glycerol-3-phosphate cytidylyltransferase from Bacillus subtilis (1993), J. Biol. Chem., 268, 16648-16654.
[Pooley 1991] Pooley, H.M.; Abellan, F.X.; Karamata, D. A conditional-lethal mutant of bacillus subtilis 168 with a thermosensitive glycerol-3-phosphate cytidylyltransferase, an enzyme specific for the synthesis of the major wall teichoic acid (1991), J. Gen. Microbiol., 137, 921-928.
[Hussey 1978] Hussey, H.; Sueda, S.; Cheah, S.C.; Baddiley, J. Control of teichoic acid synthesis in Bacillus licheniformis ATCC 9945 (1978), Eur. J. Biochem., 82, 169-174.
[Anderson 1973] Anderson, R.G.; Douglas, L.J.; Hussey, H.; Baddiley, J. The control of synthesis of bacterial cell walls. Interaction in the synthesis of nucleotide precursors (1973), Biochem. J., 136, 871-876.
[Badurina 2003] Badurina, D.S.; Zolli-Juran, M.; Brown, E.D. CTP:glycerol 3-phosphate cytidylyltransferase (TarD) from Staphylococcus aureus catalyzes the cytidylyl transfer via an ordered bi-bi reaction mechanism with micromolar K(m) values (2003), Biochim. Biophys. Acta, 1646, 196-206.
[Park 1997] Park, Y.S.; Gee, P.; Sanker, S.; Schurter, E.J.; Zuiderweg, E.R.; Kent, C. Identification of functional conserved residues of CTP:glycerol-3-phosphate cytidylyltransferase. Role of histidines in the conserved HXGH in catalysis (1997), J. Biol. Chem., 272, 15161-15166.
[Pattridge 2003] Pattridge, K.A.; Weber, C.H.; Friesen, J.A.; Sanker, S.; Kent, C.; Ludwig, M.L. Glycerol-3-phosphate cytidylyltransferase: Structural changes induced by binding of CDP-glycerol and the role of lysine residues in catalysis (2003), J. Biol. Chem., 278, 51863-51871.
[Sanker 2001] Sanker, S.; Campbell, H.A.; Kent, C. Negative cooperativity of substrate binding but not enzyme activity in wild-type and mutant forms of CTP:glycerol-3-phosphate cytidylyltransferase (2001), J. Biol. Chem., 276, 37922-37928.
[Yim 2001] Yim, V.C.; Zolli, M.; Badurina, D.S.; Rossi, L.; Brown, E.D.; Berghuis, A.M. Crystallization and preliminary X-ray diffraction studies of glycerol 3-phosphate cytidylyltransferase from Staphylococcus aureus (2001), Acta Crystallogr. Sect. D, 57, 918-920.
[Fong 2006] Fong, D.H.; Yim, V.C.; DElia, M.A.; Brown, E.D.; Berghuis, A.M. Crystal structure of CTP:glycerol-3-phosphate cytidylyltransferase from Staphylococcus aureus: Examination of structural basis for kinetic mechanism (2006), Biochim. Biophys. Acta, 1764, 63-69.
[Brault 2016] Brault, J.P.; Friesen, J.A. Characterization of cytidylyltransferase enzyme activity through high performance liquid chromatography (2016), Anal. Biochem., 510, 26-32.
[Rodrigues 2016] Rodrigues, M.V.; Borges, N.; Santos, H. Glycerol phosphate cytidylyltransferase stereospecificity is key to understanding the distinct stereochemical compositions of glycerophosphoinositol in Bacteria and Archaea (2016), Appl. Environ. Microbiol., 83, e02462-16 .